Candidate Homo sapiens genes, from OCR of the figure and alias matching: MLKL, PGAM5, RIPK3

Caption: Intracellular necroptosis with mitochondrial dysfunction and signaling pathways of oxidative stress
Paper: Advances in the Study of Necroptosis in Vascular Dementia: Focus on Blood–Brain Barrier and Neuroinflammation. Yuemin Qiu, et al. CNS Neurosci Ther. 2025 Feb;31(2). PMC11802338, F3
Pathway figure: Advances in the Study of Necroptosis in Vascular Dementia: Focus on Blood–Brain Barrier and Neuroinflammation
